Reaction: N(6)-(dimethylallyl)adenosine 5'-diphosphate (MNXM2845) + phosphate (MNXM9) = N(6)-(dimethylallyl)adenosine 5'-triphosphate (MNXM3671)
Not balanced or not checked.
Compounds:
- N(6)-(dimethylallyl)adenosine 5'-diphosphate (MNXM2845; chebi:73533), C15H20N5O10P2, charge -3, SMILES CC(C)=CCNC1=NC=NC2=C1N=CN2[C@@H]1O[C@H](COP(=O)([O-])OP(=O)([O-])[O-])[C@@H](O)[C@H]1O
- phosphate (MNXM9; chebi:43474), HO4P, charge -2, SMILES [H]OP(=O)([O-])[O-]
- N(6)-(dimethylallyl)adenosine 5'-triphosphate (MNXM3671; chebi:73532), C15H20N5O13P3, charge -4, SMILES CC(C)=CCNC1=NC=NC2=C1N=CN2[C@@H]1O[C@H](COP(=O)([O-])OP(=O)([O-])OP(=O)([O-])[O-])[C@@H](O)[C@H]1O

The same reaction in each source database:
- ModelSEED: Isopentenyl-ATP = Phosphate + Isopentenyl-ADP

Names: RXN-4309; reac_762

Source identifiers: ModelSEED rxn30831
MetaNetX MNXR179449
